RHEA:69783: (2-aminophenyl)succinate + succinyl-CoA = 2-(2-aminophenyl)succinyl-CoA + succinate

Participants:
- (2-aminophenyl)succinate: CHEBI:188439; formula C10H9NO4, charge -2; SMILES Nc1ccccc1C(CC(=O)[O-])C(=O)[O-]
- succinyl-CoA [succinyl-CoA(5−)]: CHEBI:57292; formula C25H35N7O19P3S, charge -5; SMILES CC(C)(COP(=O)([O-])OP(=O)([O-])OC[C@H]1O[C@@H](n2cnc3c(N)ncnc32)[C@H](O)[C@@H]1OP(=O)([O-])[O-])[C@@H](O)C(=O)NCCC(=O)NCCSC(=O)CCC(=O)[O-]
- 2-(2-aminophenyl)succinyl-CoA [2-(2-aminophenyl)succinyl-CoA(5−)]: CHEBI:188441; formula C31H40N8O19P3S, charge -5; SMILES CC(C)(COP(=O)([O-])OP(=O)([O-])OC[C@H]1O[C@@H](n2cnc3c(N)ncnc32)[C@H](O)[C@@H]1OP(=O)([O-])[O-])[C@@H](O)C(=O)NCCC(=O)NCCSC(=O)C(CC(=O)[O-])c1ccccc1N
- succinate [succinate(2−)]: CHEBI:30031; formula C4H4O4, charge -2; SMILES O=C([O-])CCC(=O)[O-]
Reaction SMILES (left to right): NC1=C(C(CC(=O)[O-])C(=O)[O-])C=CC=C1.CC(C)(COP(=O)([O-])OP(=O)([O-])OC[C@H]1O[C@@H](N2C=NC3=C2N=CN=C3N)[C@H](O)[C@@H]1OP(=O)([O-])[O-])[C@@H](O)C(=O)NCCC(=O)NCCSC(=O)CCC(=O)[O-]>>CC(C)(COP(=O)([O-])OP(=O)([O-])OC[C@H]1O[C@@H](N2C=NC3=C2N=CN=C3N)[C@H](O)[C@@H]1OP(=O)([O-])[O-])[C@@H](O)C(=O)NCCC(=O)NCCSC(=O)C(CC(=O)[O-])C1=C(N)C=CC=C1.O=C([O-])CCC(=O)[O-]
Status: approved, chemically balanced.

Enzymes curated in Swiss-Prot (1 proteins, 1 organisms):
- Aromatoleum aromaticum (strain DSM 19018 / LMG 30748 / EbN1) (Azoarcus sp. (strain EbN1)): iaaL, Phenylsuccinyl-CoA transferase (Q5P5Z3; curator inference; PMID:27102732)

Literature: PMID:27102732
